protease-associated domain-containing protein 1
KEGG ortholog K25720
Symbol: PRADC1

Functional classification:
  KEGG Orthology (KO) > Not Included in Pathway or Brite > Unclassified: signaling and cellular processes > Signaling proteins

Genes in model organisms:
  Homo sapiens (human): PRADC1
  Mus musculus (house mouse): Pradc1
  Drosophila melanogaster (fruit fly): CG9849
  Caenorhabditis elegans (nematode): T07F12.2
  Rattus norvegicus (rat): Pradc1

References:
  Rodriguez S et al. PRADC1: a novel metabolic-responsive secretory protein that modulates physical activity and adiposity. FASEB J 33:14748-14759 (2019) PMID:31689374
